Organism: Crocosphaera subtropica (strain ATCC 51142 / BH68) (Cyanothece sp. (strain ATCC 51142))

Member: N-acetylmuramic acid 6-phosphate etherase, gene murQ (cce_2266), UniProt B1WPP6, EC 4.2.1.126
  N-acetyl-D-muramate 6-phosphate + H2O = N-acetyl-D-glucosamine 6-phosphate + (R)-lactate [RHEA:26410]
  Evidence for the pathway: by sequence model

Pathway: N-acetylmuramate degradation (amino-sugar metabolism) in Crocosphaera subtropica (strain ATCC 51142 / BH68) (Cyanothece sp. (strain ATCC 51142)).
